Drug group: Ceftizoxime
KEGG drug group DG00576

## Class
  Antibacterial
  DG01710  beta-Lactam antibiotic
  DG01714  Cephalosporin skeleton group
  DG01488  Cephem
  DG01776  Third-generation cephalosporin
  DG01804  Oxyimino beta-lactam

## Members
  D07658  Ceftizoxime (INN)
  D00923  Ceftizoxime sodium (JP19/USP)  <JP>
  D09793  Ceftizoxime alapivoxil hydrochloride (JAN)

## Comment
  ATC code: J01DD07
